Causal activity model. Organism: Saccharomyces cerevisiae S288C.

1. transcription coactivator activity, enabled by SRB4 [PMID 19805365, PMID 21415355]
   occurs in: core mediator complex [PMID 9891034]
   part of: RNA polymerase II preinitiation complex assembly (part of transcription initiation at RNA polymerase II promoter) [PMID 33789343]

Gene products: SRB4

Model: Med17 depletion impairs PIC assembly